An enzyme

[Reaction]
3-(3,4-dihydroxyphenyl)propanoyl-CoA + (2E)-3-(3,4-dihydroxyphenyl)prop-2-enoate = 3-(3,4-dihydroxyphenyl)propanoate + (2E)-3-(3,4-dihydroxyphenyl)prop-2-enoyl-CoA

[Reactions in KEGG]
Dihydrocaffeoyl-CoA + Caffeate <=> 3,4-Dihydroxyphenylpropanoate + Caffeoyl-CoA (R11206)

[Substrates]
3-(3,4-dihydroxyphenyl)propanoyl-CoA; (2E)-3-(3,4-dihydroxyphenyl)prop-2-enoate

[Products]
3-(3,4-dihydroxyphenyl)propanoate; (2E)-3-(3,4-dihydroxyphenyl)prop-2-enoyl-CoA

This enzyme is caffeate CoA-transferase.
EC 2.8.3.23
Class: Transferases > Transferring sulfur-containing groups > CoA-transferases
Systematic name: 3-(3,4-dihydroxyphenyl)propanoyl-CoA:(2E)-3-(3,4-dihydroxyphenyl)prop-2-enoate CoA-transferase
Also called: CarA

[Comment]
The enzyme, isolated from the bacterium Acetobacterium woodii, catalyses an energy-saving CoA loop for caffeate activation. In addition to caffeate, the enzyme can utilize 4-coumarate or ferulate as CoA acceptor.

[History]
EC 2.8.3.23 created 2015

[References]
Hess V et al. Caffeate respiration in the acetogenic bacterium Acetobacterium woodii: a coenzyme A loop saves energy for caffeate activation. Appl Environ Microbiol 79:1942-7 (2013) PMID:23315745
